# Heart left ventricle
Organism: Homo sapiens
Source: UniProt tissue, tissue

Members (4):
CACNG4, CACNG6, CACNG7, CACNG8